Pathway figure: Therapeutic effects of baicalin and baicalein
Paper: Potential therapeutic effects of baicalin and baicalein. Kamyar Sabry, et al. Avicenna J Phytomed. 2024 Jan-Feb;14(1):23-49. PMC11210699, F2
Candidate Homo sapiens genes, from OCR of the figure and alias matching: TLR4, MTOR, CTNNB1, CCNA2, CDK2, ULK1, BAX

Caption: Baicalein/baicalin might be autophagy inducers by activating the AMPK/ULK1 pathway and negatively regulating the mTOR complex, and apoptosis inducers by interrupting the caveolin-1/Akt/mTOR. They might also inhibit the proliferation process by suppressing β-catenin signaling pathway, and reduction of migration and invasion by suppressing TLR4/NF-κB pathway, and metastasis by mediating miR-7/FAK/AKT pathway.
